Imagabalin hydrochloride (USAN)
KEGG drug D09628

Properties:
Formula: C9H19NO2. HCl
Exact mass: 209.1183
Mol weight: 209.71

Efficacy:
Antianxiety

Comment:
Treatment of general anxiety disorder
Chemical structure group: DG01492

Cross-references:
CAS: 610300-00-0
PubChem: 124490368
LigandBox: D09628
